Ptger2
Organism: Mus musculus
Protein name: Prostaglandin E2 receptor EP2 subtype

Ligands in cell-cell communication lists:
Adcyap1 (Pituitary adenylate cyclase-activating polypeptide): listed by NicheNet v1; predicted
Adm (Pro-adrenomedullin): listed by NicheNet v1; predicted
Adm2 (Protein ADM2): listed by NicheNet v1; predicted
App (Amyloid-beta precursor protein): listed by LIANA mouse consensus
Avp (Vasopressin-neurophysin 2-copeptin): listed by NicheNet v1; predicted
Calca (Calcitonin gene-related peptide 1): listed by NicheNet v1; predicted
Calcb (Calcitonin gene-related peptide 2): listed by NicheNet v1; predicted
Cga (Glycoprotein hormones alpha chain): listed by NicheNet v1; predicted
Crh (Corticotropin-releasing hormone): listed by NicheNet v1; predicted
Fshb (Follitropin subunit beta): listed by NicheNet v1; predicted
Gcg (Pro-glucagon): listed by NicheNet v1; predicted
Ghrh (Somatoliberin): listed by NicheNet v1; predicted
Gip (Gastric inhibitory polypeptide): listed by NicheNet v1; predicted
Iapp (Islet amyloid polypeptide): listed by NicheNet v1; predicted
Insl3 (Insulin-like 3): listed by NicheNet v1; predicted
Lhb (Lutropin subunit beta): listed by NicheNet v1; predicted
PGE2 (made or released through Ptges): listed by CellChatDB v2; Prostaglandin signalling; non-protein signaling; PMID 34949672, 21508345
PGE2 (made or released through Ptges2): listed by CellChatDB v2; Prostaglandin signalling; non-protein signaling; PMID 34949672, 21508345
PGE2 (made or released through Ptges3): listed by CellChatDB v2; Prostaglandin signalling; non-protein signaling; PMID 34949672, 21508345
Pomc (Pro-opiomelanocortin): listed by NicheNet v1; predicted
Prostaglandin D2: listed by MEBOCOST; metabolite receptor
Prostaglandin E2: listed by MEBOCOST; metabolite receptor; PMID 17761898
Ptgs2 (Prostaglandin G/H synthase 2): listed by CellTalkDB; PMID 22522619
Pth (Parathyroid hormone): listed by NicheNet v1; predicted
Pthlh (Parathyroid hormone-related protein): listed by NicheNet v1; predicted
Rln1 (Prorelaxin 1): listed by NicheNet v1; predicted
Rln3 (Relaxin-3): listed by NicheNet v1; predicted
Sct (Secretin): listed by NicheNet v1; predicted
Tshb (Thyrotropin subunit beta): listed by NicheNet v1; predicted
Vip (VIP peptides): listed by NicheNet v1; predicted